Pathway figure: Effects of NaCl supplementation on the renal renin-angiotensin system (RAS) and NHE3 activity
Paper: The Role of Renal Na+/H+ Exchange in the Regulation of Acid-Base and Sodium Homeostasis in Premature Infants. Endre SULYOK, et al. Physiol Res. 2026 Feb;75(1). PMC13127995, F1

Caption: The effects of NaCl supplementation on the renal renin-angiotensin system (RAS) and NHE3 activity. NaCl supplementation exerts two major effects: (1) direct stimulation of NHE3 in the proximal tubule, independent of angiotensin II (AngII), enhancing Na+/H+ exchange; and (2) suppression of the RAS ACE pathway, reducing AngII levels. AngII acts through the AT1R receptor, promoting vasoconstriction, fibrosis, oxidative stress, and other detrimental effects. In parallel, the ACE2 pathway converts AngII into Angiotensin-(1–7), which interacts with the Mas receptor (MasR) and possibly with the AT2 receptor (AT2R) to induce vasodilation, nitric oxide release, improved endothelial function, antihypertrophic, antifibrotic, and antithrombotic effects. This balance highlights the opposing roles of the classical RAS and the protective RAS
